Enzyme: Pink1
Species: Pediculus humanus subsp. corporis
Database: iPTMnet
Note: the organism is that of the substrates

Substrates (phosphorylation sites) (1):
- Pink1: S202 (UniProt); S204 (UniProt); T305 (UniProt); PMID 29160309
